Pathway figure: Response of phenylpropanoid biosynthesis to low and high temperature
Paper: Study on mechanism of temperature-modulated polyphenolic biosynthesis in cigar tobacco leaves. Jiahao Kang, et al. Front Plant Sci. 2025;16(NA). PMC12589083, F6

Caption: The response of phenylpropanoid biosynthesis to low and high temperature. (A) Diagram of phenylpropanoid metabolism pathway coupled with heatmap analysis of z-scored expression profiles of genes involved. (B) Transcript abundance (FPKM) of three MYB12 TFs under low- and high- temperature. (C) Pearson correlation and Mantel test between the three MYB12 TFs and DEGs involved in phenylpropanoid biosynthesis. Pearson’s correlation coefficient matrix shows the relationships among genes involved in phenylpropanoid biosynthesis. Significance levels are indicated by square size, with green indicating negative correlations and brown indicating positive ones. The line width reflects the Mantel’s r statistic for each respective correlation. The size of the line and the color of the box both represent correlation coefficients (Mantel’s r)
